Pathway figure: Phospholipid metabolism in S
Paper: Cell Wall Integrity MAPK Pathway Is Essential for Lipid  Homeostasis. Lilia R. Nunez, et al. J Biol Chem. 2008 Dec 5;283(49):34204-34217. PMC2590691, FIGURE 9

Caption: Schematic representation of phospholipid metabolism in S. cerevisiae. Solid arrows indicate direct enzymatic conversions. Dashed arrows indicate conversions that require more than one enzymatic step. The metabolic pathway of PC synthesis and turnover influenced by CWI-MAPK signaling is shown in boldface. The phospholipases catalyzing phospholipid turnover are shown adjacent to the arrows: PLB, phospholipase B; PLC, phospholipase C, PLD, phospholipase D. Soluble phospholipid precursors and turnover products are as follows: Cho, choline; Cho-P, choline phosphate; CDP-Cho, cytidinediphosphate choline; Glu-6-P, glucose 6-phosphate; Gro-P, glycerol phosphate; GroPCho; glycerophosphocholine; Ins, inositol; Ins-3-P, inositol 3-phosphate; Insext, inositol externally added; IPs, inositol polyphosphates. Phospholipids used are as follows: CDP-DAG, cytidinediphosphate diacylglycerol; PA, phosphatidic acid; PC, phosphatidylcholine; PE, phosphatidylethanolamine; PI, phosphatidylinositol; PI(4)P, phosphatidylinositol 4-phosphate; PI(4,5)P2, phosphatidylinositol 4,5-bisphosphate; PDME, phosphatidyldimethylethanolamine; PMME, phosphatidylmonomethylethanolamine; PS, phosphatidylserine. Neutral lipids used are as follows: DAG, diacylglycerol; FFA, free fatty acid; TAG, triacylglycerol.
